Activin receptor type-2A (gene ACVR2A, UniProt Q28043, BMDBP00146, locus 2q23-q24)

Organism: Bos taurus
Type: enzyme
EC: 2.7.11.30
General function: Involved in activin receptor activity
Specific function: On ligand binding, forms a receptor complex consisting of two type II and two type I transmembrane serine/threonine kinases. Type II receptors phosphorylate and activate type I receptors which autophosphorylate, then bind and activate SMAD transcriptional regulators. Receptor for activin A, activin B and inhibin A. Mediates induction of adipogenesis by GDF6.

Associated metabolites:
Magnesium; Manganese; ADP; Phosphate